thymidine phosphorylase (EC 2.4.2.4): catalytic mechanism

Thymidine phosphorylases (TP) are key enzymes in nucleoside metabolism. In the presence of inorganic phosphate, they catalyse the reversible phosphorolysis of the glycosidic bond in thymidine- and uridine-2′-deoxyribosides, with the formation of free base and deoxyribose 1-phosphate. In addition to phosphorolysis, they also catalyse the transfer of the deoxyribosyl moiety from one pyrimidine base to another. This transglycosylation reaction plays a key role in the salvage pathway of nucleoside biosyntheses, providing an alternative to the de novo purine and pyrimidine biosynthetic pathways. There are two families of nucleoside phosphorylases, which differ remarkably in the type of quaternary structure and in polypeptide chain folding. TP belongs to the family II nucleoside phosphorylases which comprises all pyrimidine phosphorylases (PyNPs) except for uridine phosphorylase. All bacterial and mammalian pyrimidine phosphorylases of family II display a dimeric quaternary structure with subunits consisting of a small alpha domain separated by a large cleft from a larger alpha/beta domain. The biologically active form of these enzymes is a dimer. Mammalian thymidine phosphorylases stimulate tumour growth, and their level is enhanced in tumour cells, where they are involved in angiogenesis and development of metastasis. Owing to their ability to catalyse transglycosylation, some bacterial TPs are widely used in biotechnology for the large-scale production of natural 2′-deoxy-beta-D-ribonucleosides and their analogues containing modifications in the carbohydrate and base fragments. Among these nucleosides are many biologically important compounds with anticancer and antiviral activity. Therefore, the search for compounds which are able to regulate or inhibit TP activity as well as study of the interactions of these compounds with TP is of special interest. Knowledge at the atomic level of the interaction of such compounds with TP and other enzymes of nucleoside metabolism is required for the rational design of new drugs and the engineering of new forms of the enzymes with altered selectivity.
Reference protein: Thymidine phosphorylase, deoA (P07650) of Escherichia coli (strain K12)
Reaction: thymidine (CHEBI:17748) + hydrogenphosphate (CHEBI:43474) => 2-deoxy-alpha-D-ribose 1-phosphate(2-) (CHEBI:57259) + thymine (CHEBI:17821)

Catalytic residues:
- Arg171 (Arg171 in PDB 1azy chain A, CATH 1.20.970.10): electrostatic stabiliser
- Lys190 (Lys190 in PDB 1azy chain A, CATH 1.20.970.10): electrostatic stabiliser, proton shuttle (general acid/base)
- Lys191 (Lys191 in PDB 1azy chain A, CATH 1.20.970.10): electrostatic stabiliser
- Lys84 (Lys84 in PDB 1azy chain A, CATH 3.40.1030.10): activator, electrostatic stabiliser
- Asp83 (Asp83 in PDB 1azy chain A, CATH 3.40.1030.10): proton shuttle (general acid/base)
- Thr123 (Thr123 in PDB 1azy chain A, CATH 3.40.1030.10): electrostatic stabiliser
- Ser86 (Ser86 in PDB 1azy chain A, CATH 3.40.1030.10): electrostatic stabiliser
- Ser186 (Ser186 in PDB 1azy chain A, CATH 1.20.970.10): electrostatic stabiliser
- His85 (His85 in PDB 1azy chain A, CATH 3.40.1030.10): electrostatic stabiliser

Mechanism proposal 1 (rating 3 of 3): First, the enzyme binds its two substrates in the crystal structure (open) geometry. The kinetic data for E. coli TP indicates that the binding is ordered sequentially, in which the phosphate ion binds first. This is followed by a conformational change of the enzyme, in which the two domains move to bring the two substrates together. In this geometry the reaction can take place in a two-step mechanism with a low activation energy. The first step is a direct nucleophilic attack of a phosphate ion oxygen atom on the C1′ atom, resulting in cleavage of the glycosidic bond. This is followed by phosphorylation of the ribose ring. This mechanism and the transition-state geometry are similar to what has been proposed for other N-glycosidic enzymes based on kinetic isotope experiments. It is likely that a final step of the mechanism involves another conformational change, after which the products can be released.
Step 1. 
References: Structural and theoretical studies suggest domain movement produces an active conformation of thymidine phosphorylase (PMID:9698549); 3′-Azidothymidine in the active site ofEscherichia colithymidine phosphorylase: the peculiarity of the binding on the basis of X-ray study (PMID:24699659); doi:10.1134/s0006297907010026; doi:10.1002/(sici)1097-0134(19991101)37:2<242::aid-prot9>3.0.co;2-5; Structural investigation of the thymidine phosphorylase from Salmonella typhimurium in the unliganded state and its complexes with thymidine and uridine (PMID:26919527); Structures of native human thymidine phosphorylase and in complex with 5-iodouracil (PMID:19555658)
